Organism: Pseudomonas aeruginosa PAO1
Location: Extracellular
General function: polyamine transport
Specific function: polyamine binding

Protein: probable periplasmic spermidine/putrescine-binding protein (PA2592); also called potF5